Lutropin-choriogonadotropic hormone receptor (LHCGR, UniProt P22888)

Organism: Homo sapiens

Transport:
Glycoprotein hormones alpha chain: Extracellular Space => Cytosol; Lutropin subunit beta: Extracellular Space => Cytosol; transporter in Cell Membrane

Reactions it takes part in:
Lutropin-choriogonadotropic hormone receptor + Guanosine triphosphate => Guanine nucleotide-binding protein alpha + Lutropin-choriogonadotropic hormone receptor + Guanosine diphosphate + Guanine nucleotide-binding protein gamma-beta; catalysed by Guanine nucleotide-binding protein alpha-beta-gamma

Function:
Receptor for lutropin-choriogonadotropic hormone. The activity of this receptor is mediated by G proteins which activate adenylate cyclase